Pathway: 4-amino-4-deoxy-alpha-L-arabinose undecaprenyl phosphate biosynthesis
Organism: Pseudomonas syringae pv. syringae (strain B728a)

Class: Glycolipid biosynthesis

Sub-pathway: 4-amino-4-deoxy-alpha-L-arabinose undecaprenyl phosphate from UDP-4-deoxy-4-formamido-beta-L-arabinose and undecaprenyl phosphate
Step 1 of 2: Undecaprenyl-phosphate 4-deoxy-4-formamido-L-arabinose transferase, gene arnC (Psyr_2690), UniProt Q4ZSZ3, EC 2.4.2.53
  UDP-4-deoxy-4-formamido-beta-L-arabinose + di-trans,octa-cis-undecaprenyl phosphate = 4-deoxy-4-formamido-alpha-L-arabinopyranosyl di-trans,octa-cis-undecaprenyl phosphate + UDP [RHEA:27722]
  Location: Cell inner membrane; Multi-pass membrane protein
  Evidence for the pathway: by sequence model
Step 2 of 2: Probable 4-deoxy-4-formamido-L-arabinose-phosphoundecaprenol deformylase ArnD, gene arnD (Psyr_2692), UniProt Q4ZSZ1, EC 3.5.1.n3
  4-deoxy-4-formamido-alpha-L-arabinopyranosyl di-trans,octa-cis-undecaprenyl phosphate + H2O = 4-amino-4-deoxy-alpha-L-arabinopyranosyl di-trans,octa-cis-undecaprenyl phosphate + formate [RHEA:27734]
  Evidence for the pathway: by sequence model
